YNCL0034W (SGD:S000006643)
GO-CAM causal activity model. Organism: Saccharomyces cerevisiae S288C.

Annotated activities:
- YNCL0034W acts in translational elongation [curator inference: PMID 9023104]
- YNCL0034W has triplet codon-amino acid adaptor activity [match to sequence model: PMID 9023104]
Other statements:
- YNCL0034W (located in cytosol) [curator inference: PMID 9023104]